MNXR198498: 2-octaprenyl-6-hydroxyphenol methylase

Reaction: S-adenosyl-L-homocysteine + 2-Octaprenyl-6-methoxyphenol + H(+) = S-adenosyl-L-methionine + 2-Octaprenyl-6-hydroxyphenol
Mass and charge balanced.
Compounds:
- S-adenosyl-L-homocysteine (MNXM1102167; chebi:57856), C14H20N6O5S, charge 0, SMILES NC1=NC=NC2=C1N=CN2[C@@H]1O[C@H](CSCC[C@H]([NH3+])C(=O)[O-])[C@@H](O)[C@H]1O
- 2-Octaprenyl-6-methoxyphenol (MNXM1368663; biggM:2omph), C47H72O2, charge 0, SMILES COC1=CC=CC(CC=C(C)CCC=C(C)CCC=C(C)CCC=C(C)CCC=C(C)CCC=C(C)CCC=C(C)CCC=C(C)C)=C1O
- H(+) (MNXM1; mnx:PROTON), H, charge 1, SMILES [H+]
- S-adenosyl-L-methionine (MNXM1363767; chebi:59789), C15H23N6O5S, charge 1, SMILES C[S+](CC[C@H]([NH3+])C(=O)[O-])C[C@H]1O[C@@H](N2C=NC3=C2N=CN=C3N)[C@H](O)[C@@H]1O
- 2-Octaprenyl-6-hydroxyphenol (MNXM1368540; biggM:2ohph), C46H70O2, charge 0, SMILES CC(C)=CCCC(C)=CCCC(C)=CCCC(C)=CCCC(C)=CCCC(C)=CCCC(C)=CCCC(C)=CCC1=C(O)C(O)=CC=C1
EC numbers: 2.1.1.222 (2-polyprenyl-6-hydroxyphenol methylase)

The same reaction in each source database:
- BiGG OHPHM (2-octaprenyl-6-hydroxyphenol methylase): 2-Octaprenyl-6-methoxyphenol + S-Adenosyl-L-homocysteine + H+ = 2-Octaprenyl-6-hydroxyphenol + S-Adenosyl-L-methionine
- BiGG OHPHMm (2-octaprenyl-6-hydroxyphenol methylase(mitochondrial)): S-Adenosyl-L-homocysteine + H+ + 2-Octaprenyl-6-methoxyphenol = S-Adenosyl-L-methionine + 2-Octaprenyl-6-hydroxyphenol
- VMH OHPHM: S-Adenosyl-L-methionine + 2-Octaprenyl-6-hydroxyphenol => h + 2-Octaprenyl-6-methoxyphenol + S-Adenosyl-L-homocysteine
